# Acute Myeloid Leukemia (part 3 of 3)
Organism: Homo sapiens
SIGNOR pathway: SIGNOR-AMLView

Causal relations, from stimulus to outcome:
1. PML-RARalpha (fusion protein) up-regulates the activity of MYC.
  Evidence (PMID 19855079; Homo sapiens): We demonstrate that in addition to blocking myeloid differentiation, PLZF-RARα also promotes proliferation/self-renewal via the aberrant regulation of cell cycle–associated genes such as c-Myc, providing a basis for studying the aberrant response of this leukemia subtype to retinoic acid.
2. PML-RARalpha (fusion protein) increases the expression of ID1 by transcriptional regulation (indirect).
  Evidence (PMID 18025157; Homo sapiens): We show that the ID1 and ID2 promoters are activated by PML-RARα but, unexpectedly, not by wild-type RARα/RXR. In contrast, PML-RARα transactivated the promoter more than 12-fold in an ATRA-dependent fashion.
3. PML-RARalpha (fusion protein) up-regulates the activity of GATA2 by binding.
  Evidence (PMID 10938104; Mus musculus, BA/F3 cell): We provide evidence that GATA-2 can physically associate with PML-RARα. Functional experiments further demonstrated that this interaction has the capacity to render GATA-dependent transcription inducible by retinoic acid, raising the possibility that GATA target genes may be involved in the molecular pathogenesis of APL.
4. PML-RARalpha (fusion protein) increases the expression of CCNA1 by transcriptional regulation (indirect).
  Evidence (PMID 11090075; Homo sapiens): Overexpression of cyclin A1 observed in APL cells is caused by the expression of the aberrant fusion proteins, PML-RARα and PLZF-RARα. PML-RARα itself can lead to activation of the cyclin A1 promoter.Since both fusion proteins disrupt the normal RARα function, our results strongly suggested that the RARα pathway negatively regulates the expression of cyclin A1 and that this negative regulation is disrupted by the aberrant fusion proteins.
5. PML-RARalpha (fusion protein) up-regulates the activity of CCNA1.
  Evidence (PMID 11090075; Homo sapiens): We show that the ectopic expression of PML-RARα is sufficient to elevate levels of cyclin A1 in U937 myeloid leukemia cells and cyclin A1 is negatively regulated by the RARα pathway.
6. BCR-ABL (fusion protein) up-regulates the activity of JAK2 by phosphorylation at Tyr1007 (VLPQDKEyYKVKEPG).
  Evidence (PMID 11593427; Mus musculus): In this report, we show that Bcr–Abl forms a complex with Jak2, and induces tyrosine phosphorylation of Jak2; full phosphorylation requires the SH2 domain of Bcr–Abl. We found that Y1007 of Jak2 was phosphorylated in Bcr–Abl positive cells; phosphorylation of Jak2 Y1007 is known to be required for Jak2 kinase activation.
7. BCR-ABL (fusion protein) down-regulates the activity of GRB2 by phosphorylation at Tyr52 (DGFIPKNyIEMKPHP), Tyr37 (EECDQNWyKAELNGK), Tyr209 (TGMFPRNyVTPVNRN), Tyr7 (yDFKATAD).
  Evidence (PMID 20554525; Homo sapiens, HEK-293 cell): More recently, however, tyrosine phosphorylation of Grb2 in BCR-ABL-transformed cells on residues Tyr7, Tyr37, Tyr52, and Tyr209 in the SH3 domains has been reported and shown to negatively regulate the Ras/MAPK pathway.
8. BCR-ABL (fusion protein) up-regulates the activity of GRB2 by binding; regulator modified by phosphorylation:Tyr177.
  Evidence (PMID 8402896; Chlorocebus aethiops, COS-7 cell): BCR-ABL-induced oncogenesis is mediated by direct interaction with the SH2 domain of the GRB-2 adaptor protein. Mutation of Y177 to phenylalanine (Y177F) abolishes GRB-2 binding and abrogates BCR-ABL-induced Ras activation
  Evidence (PMID 11726515; Homo sapiens, HEK-293T cell): However, direct binding of Grb2 to Bcr/Abl also facilitates its tyrosine phosphorylation, which we propose reflects activation of a physiological negative regulatory mechanism by this oncogenic tyrosine kinase.Direct binding of Grb2 to Bcr/Abl facilitates Grb2 phosphorylation.
9. BCR-ABL (fusion protein) acts, with unknown effect, on GRB2 by phosphorylation at Tyr160 (QVPQQPTyVQALFDF).
  Evidence (PMID 20554525; Homo sapiens, HEK-293 cell): Our data show that BCR-ABL also phosphorylates Grb2 in Tyr160Previous reports suggested an inhibitory role of Grb2 Tyr7, Tyr37, Tyr52, and Tyr209 phosphorylation in receptor tyrosine kinase signaling (16) (43). Instead, in our system Grb2 Tyr160 mutation was not show to have a role in ALCL proliferation.
10. BCR-ABL (fusion protein) up-regulates the activity of STAT5A by phosphorylation.
  Evidence (PMID 8642285; Mus musculus, 32D cell): Phosphorylation of STAT1 and STAT5 was directly due to the tyrosine kinase activity of Bcr/Abl since it could be activated or deactivated by temperature shifting of cells expressing the Bcr/Abl ts mutant.These data suggest that STATs can be activated directly by Bcr/Abl, possibly bypassing JAK family kinase activation.
11. BCR-ABL (fusion protein) down-regulates GRB2 by phosphorylation at Tyr209 (TGMFPRNyVTPVNRN).
  Evidence (PMID 11726515; Homo sapiens, A-431 cell): Phosphorylation of grb2 by bcr/abl or egf receptor reduced its sh3-dependent binding to sos in vivo, but not its sh2-dependent binding to bcr/abl. Tyr209 within the c-terminal sh3 domain of grb2 was identified as one of the tyrosine phosphorylation sites
12. ERK1/2 (protein family: MAPK3, MAPK1) up-regulates the activity of RUNX1 by phosphorylation at Ser276 (VHPATPIsPGRASGM).
  Evidence (PMID 16046550; Homo sapiens; The effect has been demonstrated using Q01196-8): We have identified four phosphorylation sites on aml1c that are necessary for transcriptional activity of aml1c in k562 and 293t cells (27).4 mutation of these four sites (serine 276, serine 293, serine 303, and threonine 300) to alanine abolishes transcriptional activation, whereas mutation of these sites to aspartic acid (which mimics phosphorylation) results in a hyperactive protein.
13. ERK1/2 (protein family) down-regulates JAK2 by phosphorylation at Ser523 (GVSDVPTsPTLQRPT).
  Evidence (PMID 16705159; Chlorocebus aethiops, COS cell; 16705160:the phosphorylation of Jak2 on Ser523 inhibits Jak2 activity and represents a novel mechanism for the regulation of Jak2-dependent cytokine signaling.): We hypothesize that phosphorylation of ser523 in jak2 by erks 1 and/or 2 or other as-yet-unidentified kinases acts in a negative feedback manner
14. ERK1/2 (protein family) up-regulates RUNX1 by phosphorylation at Thr273 (SPSVHPAtPISPGRA), Ser266 (QYLGSIAsPSVHPAT), Ser249 (DTRQIQPsPPWSYDQ).
  Evidence (PMID 16046550; Homo sapiens, HEK-293T cell; The effect has been demonstrated using Q01196-8): We have identified four phosphorylation sites on aml1c that are necessary for transcriptional activity of aml1c in k562 and 293t cells (27).4 mutation of these four sites (serine 276, serine 293, serine 303, and threonine 300) to alanine abolishes transcriptional activation, whereas mutation of these sites to aspartic acid (which mimics phosphorylation) results in a hyperactive protein.
15. ERK1/2 (protein family) up-regulates Proliferation (phenotype) (indirect).
  Evidence (PMID 11602185; Homo sapiens, monocyte, skeletal muscle): The GM-CSF promoted cell survival and proliferation correlated with MEK-1 dependent ERK1/2, Elk-1 and CREB phosphorylation and Egr-1, c-Fos expression as well as with increased STAT-5, AP-1, c-Myb and NF-kappaB DNA-binding.
  Evidence (PMID 24743741; Homo sapiens): Activation of PDGFRα stimulates proliferation of PDGFRα(+) cells through PI3K-Akt and MEK2-MAPK signaling pathways, and aberrant accumulation of PDGFRα(+) cells was conspicuous in muscles of patients with both genetic and non-genetic muscle diseases.
  Evidence (PMID 20219869; Mus musculus): Furthermore, stimulation of myoblasts with CCL2, CCL3, or CCL4 was sufficient to induce phosphorylation and activation of ERK1/2. This outcome may be functionally important because ERK1/2 activation is a component of the pathway through which many mitogenic growth factors can stimulate cell proliferation.
  Evidence (PMID 19819937; Homo sapiens): In addition to the JAK2–STAT5 pathway, the Ras GTPase–extracellular signal-regulated kinase (Ras–ERK) pathway has also been implicated in signaling of IL-5 and is important for IL-5-dependent cell survival, proliferation and differentiation of eosinophils.
  Evidence (PMID 20219869; Homo sapiens, skeletal muscle): ERK1/2 activation is a component of the pathway through which many mitogenic growth factors can stimulate cell proliferation
16. ERK1/2 (protein family) up-regulates Differentiation (phenotype) (indirect).
  Evidence (PMID 19819937; Homo sapiens): In addition to the JAK2–STAT5 pathway, the Ras GTPase–extracellular signal-regulated kinase (Ras–ERK) pathway has also been implicated in signaling of IL-5 and is important for IL-5-dependent cell survival, proliferation and differentiation of eosinophils.
17. ERK1/2 (protein family) down-regulates the activity of RXRA by phosphorylation at Ser260 (NMGLNPSsPNDPVTN), Thr82 (HSMSVPTtPTLGFST).
  Evidence (PMID 17604322; Homo sapiens): In colon cancer cells, the Ras/mitogen‐activated protein kinase (MAPK) pathway phosphorylates RXRalpha, which impairs its function as a heterodimeric partner for PPARgamma A point‐mutated RXRalpha T82A/S260A, which mimics the unphosphorylated form of RXRalpha, can form a heterodimer with PPARgamma and thereby activate target gene expression by binding to the PPRE
18. ERK1/2 (protein family) up-regulates CEBPA by transcriptional regulation (indirect).
  Evidence (PMID 12270934; Mus musculus, 3T3-L1 cell): We demonstrate that exposure of post-confluent 3T3-L1 preadipocytes to insulin, isobutylmethylxanthine (MIX), dexamethasone (DEX), and fetal bovine serum induces a rapid but transient activation of MEK1 as indicated by extensive phosphorylation of ERK1 and ERK2 during the initial 2 h of adipogenesis. We further show that activation of MEK1 significantly enhances the transactivation of the C/EBPalpha minimal promoter during the early phase of the differentiation process.
19. ERK1/2 (protein family) up-regulates STAT5A by phosphorylation.
  Evidence (PMID 10194762; Homo sapiens, ovary; inferred from 70% family members): Serine 780 is the only substrate in full-length stat5a for active erk
20. ERK1/2 (protein family) stabilizes MYC by phosphorylation at Ser62 (LLPTPPLsPSRRSGL).
  Evidence (PMID 11018017; Rattus norvegicus, embryonic fibroblast): Phosphorylation of Ser 62 is required for Ras-induced stabilization of Myc, likely mediated through the action of ERK.
21. ERK1/2 (protein family) stabilizes BCL2 by phosphorylation at Ser70 (RDPVARTsPLQTPAA), Ser87 (AAAGPALsPVPPVVH), Thr56 (FSSQPGHtPHPAASR), Thr74 (ARTSPLQtPAAPGAA).
  Evidence (PMID 10677502; Chlorocebus aethiops, COS cell): Erk1 and erk2 directly phosphorylate bcl2 exclusively at ser-70.
  Evidence (PMID 10669763; Homo sapiens, HeLa cell): The results of this study reveal the following novel findings: destruction of the three putative MAP kinase sites at positions 56, 74, and 87 results in ubiquitination and subsequent degradation of the protein. Progressive inactivation of these MAP kinase sites revealed that Bcl-2 stability is mainly regulated by phosphorylation at Thr74 and Ser87, with Ser87 phosphorylation playing a predominant role. TNF-α or the MAP kinase-specific inhibitor PD98059 diminishes Ser87 phosphorylation of Bcl-2 in vivo, while activated ERK2 induces phosphorylation of Bcl-2 in vivo and in vitro.
  Evidence (PMID 10669763; Homo sapiens): The results of this study reveal the following novel findings: destruction of the three putative MAP kinase sites at positions 56, 74, and 87 results in ubiquitination and subsequent degradation of the protein. Progressive inactivation of these MAP kinase sites revealed that Bcl-2 stability is mainly regulated by phosphorylation at Thr74 and Ser87.
22. ERK1/2 (protein family) up-regulates the activity of SP1 by phosphorylation.
  Evidence (PMID 23616010; Homo sapiens): Erk also undergoes rapid translocation into the nucleus, where it phosphorylates and activates a variety of transcription factor targets, including sp1, e2f, elk-1, and ap1.
23. ERK1/2 (protein family) down-regulates BRAF by phosphorylation at Thr401 (STTGLSAtPPASLPG).
  Evidence (PMID 21135229; Homo sapiens): We show that b-raf is a calcineurin substrate;among calcineurin target residues on b-raf is t401, a site of negative feedback phosphorylation by erk1/2. Blocking calcineurin activity in _ cells prevents dephosphorylation of b-raf t401 and decreases b-raf and erk1/2 activities.
24. ERK1/2 (protein family) down-regulates the activity of SOS1 by phosphorylation at Ser1197 (KAYSPRYsISDRTSI), Ser1132 (TLPHGPRsASVSSIS), Ser1167 (ESAPAESsPSKIMSK).
  Evidence (PMID 20724475; Homo sapiens, lung, breast): ERK activation was sufficient for the SOS1 phosphorylation and resulting inhibition of EGF-induced Ras activation. This result also showed that SOS1 could be phosphorylated by ERK in the absence of association with EGFR at the plasma membrane, which is a phosphotyrosine-dependent process.
  Evidence (PMID 8816480; Chlorocebus aethiops, COS cell): In this report, we describe the identification of five map kinase sites (s-1137, s-1167, s-1178, s-1193, and s-1197) on hsos1Replacing the MAP kinase phosphorylation sites with alanine residues results in an increase in the binding affinity of Grb2 to hSos1
25. ERK1/2 (protein family) down-regulates the activity of MEK1/2 (protein family) by phosphorylation.
  Evidence (PMID 10567369; Homo sapiens, HEK-293 cell): An ERK2-binding site at the N terminus of MEK1 was reported to mediate their stable association. We examined the importance of this binding site in the feedback phosphorylation of mek1 on thr(292) and thr(386) by erk2
  Evidence (PMID 14993270; Chlorocebus aethiops, COS cell): We propose that activation of erk during adhesion creates a feedback system in which erk phosphorylates mek1 on t292, and this in turn blocks additional s298 phosphorylation in response to integrin signaling.
26. ERK1/2 (protein family) down-regulates the activity of BRAF by phosphorylation at Ser151 (VARSNPKsPQKPIVR).
  Evidence (PMID 21478863; Homo sapiens, melanoma cell): We show that overactivation of the MAPK pathway, induced by the oncogenic Ras in melanoma, induces constitutive phosphorylation of BRAF on Ser151 by ERK, which inhibits NRAS-BRAF interaction
27. ERK1/2 (protein family) down-regulates SOS1 by phosphorylation at Ser1193 (QPTSKAYsPRYSISD), Ser1178 (IMSKHLDsPPAIPPR).
  Evidence (PMID 20724475; Homo sapiens): ERK activation was sufficient for the SOS1 phosphorylation and resulting inhibition of EGF-induced Ras activation. This result also showed that SOS1 could be phosphorylated by ERK in the absence of association with EGFR at the plasma membrane, which is a phosphotyrosine-dependent process.
28. AKT (protein family: AKT1, AKT2, AKT3) up-regulates Proliferation (phenotype) (indirect).
  Evidence (PMID 24743741; Homo sapiens): Activation of PDGFRα stimulates proliferation of PDGFRα(+) cells through PI3K-Akt and MEK2-MAPK signaling pathways, and aberrant accumulation of PDGFRα(+) cells was conspicuous in muscles of patients with both genetic and non-genetic muscle diseases.
  Evidence (PMID 16982699; Mus musculus): Protein kinase B (PKB/Akt) is an important modulator of insulin signaling, cell proliferation, and survival. Using small interfering RNA duplexes in nontransformed mammalian cells, we show that only Akt1 is essential for cell proliferation
29. AKT (protein family) down-regulates Apoptosis (phenotype) (indirect).
  Evidence (PMID 14663477; in vitro): Multiple studies supporting the role of Akt in apoptosis suppression have connected Akt to cell death regulation either by demonstrating its downregulation following pro-apoptotic insults, or by using gene-transfer experiments that transduce both activated, anti-apoptotic and inactive, pro-apoptotic mutants of Akt.
30. AKT (protein family) up-regulates the activity of MDM2 by phosphorylation at Ser188 (RKRHKSDsISLSFDE), Ser186 (RQRKRHKsDSISLSF), Ser166 (SSRRRAIsETEENSD).
  Evidence (PMID 15169778; Homo sapiens): Stabilization of mdm2 via decreased ubiquitination is mediated by protein kinase b/akt-dependent phosphorylationhere we show that pkb inhibits mdm2 self-ubiquitination via phosphorylation of mdm2 on ser(166) and ser(188)
  Evidence (PMID 11504915; Homo sapiens): Mitogen-induced activation of phosphatidylinositol 3-kinase (pi3-kinase) and its downstream target, the akt/pkb serine-threonine kinase, results in phosphorylation of mdm2 on serine 166 and serine 186. Phosphorylation on these sites is necessary for translocation of mdm2 from the cytoplasm into the nucleus.Both akt expression and serum treatment induced phosphorylation of mdm2 at ser186.
  Evidence (PMID 15169778; Homo sapiens): Stabilization of mdm2 via decreased ubiquitination is mediated by protein kinase b/akt-dependent phosphorylation.
31. AKT (protein family) down-regulates the activity of GATA2 by phosphorylation at Ser401 (QTRNRKMsNKSKKSK).
  Evidence (PMID 15837948; Homo sapiens, monocyte; PI-3K/Akt-dependent manner.): We show that insulin induces gata2 phosphorylation on serine 401 in a pi-3k/akt-dependent manner. Insulin-dependent phosphorylation of serine 401 impairs gata2 translocation to the nucleus and its dna binding activity
32. AKT (protein family) up-regulates IKK-complex (complex) by phosphorylation.
  Evidence (PMID 19609947; Homo sapiens, thymoma cell): Although there are likely to be multiple levels of crosstalk between the pi3k-akt and nf-kb pathways, one mechanism has been attributed to direct phosphorylation of the amino acid residue t23 on ikb kinase alfa (ikkalfa) by akt, thereby leading to activation of this kinase upstream of nf-kb akt mediates ikkalpha phosphorylation at threonine 23 akt transiently associates in vivo with ikk and induces ikk activation. Akt mediates ikkalfa phosphorylation at threonine 23.Akt phosphorylates ikkalpha on t23, and this phosphorylation event is a prerequisite for the phosphorylation of p65 at s534 by ikkalpha and beta
33. AKT (protein family) down-regulates BRAF by phosphorylation at Ser428 (GPQRERKsSSSSEDR), Thr440 (EDRNRMKtLGRRDSS), Ser364 (FGQRDRSsSAPNVHI).
  Evidence (PMID 10869359; Homo sapiens): We show that phosphorylation of b-raf by akt occurs at multiple residues within its amino terminal regulatory domain, at both the conserved and unique phosphorylation sites. Akt phosphorylated b-raf on s364 and s428 to inactivate its kinase activity b-raf contains three akt consensus sites, table i. One site, ser364 is conserved with c-raf;however, two sites, ser428 and thr439, are unique to b-raf
34. 2-oxoglutarate(2-) (small molecule) up-regulates the activity of TET2 by binding.
  Evidence (PMID 25699704; Homo sapiens): A second group of AML patients (15%–33% of all cases) harbor mutations in either the isocitrate dehydrogenase (IDH) 1 or 2 gene (Shih et al., 2012). These enzymes produce α-ketoglutarate (α-KG), which is required for TET activity.
35. KRAS (GTPase KRas) up-regulates the activity of BRAF by binding.
  Evidence (PMID 21779497; Homo sapiens): The raf family of proteins (raf-1, a-raf, and b-raf) is serine/threonine kinases that bind to the effector region of ras-gtp, thus inducing translocation of the protein to the plasma membrane. Once there, raf proteins are activated and phosphorylated by different protein kinases.
36. KRAS up-regulates PIK3CA by binding.
  Evidence (PMID 21779497; Homo sapiens): Grb2 binds and activates sos, which then activates ras, and this activates p110 independently of p85./it was also described that ras interacts with pi3k in a direct manner./lysine residue 227 is essential for the interaction of ras with pi3k phosphatidylinositol 3-kinase (pi3k) is one of the main effector pathways of ras, regulating cell growth, cell cycle entry, cell survival, cytoskeleton reorganization, and metabolism.
37. BRAF (Serine/threonine-protein kinase B-raf) up-regulates the activity of ERK1/2 (protein family) (indirect).
  Evidence (PMID 21900390; Homo sapiens): RAF, a cytoplasmic serine-threonine protein kinase, is a member of the RAS-RAF-MEK-ERK cell-signaling pathway [also known as the MAP kinase (MAPK) pathway], and it plays an essential role in mediating cellular differentiation, proliferation, senescence, and survival in response to extracellular cues. Raf phosphorylates and activates MAP-ERK kinase (MEK), which phosphorylates and activates extracellular signal-regulated kinase (ERK).
38. BRAF up-regulates the activity of MEK1/2 (protein family) by phosphorylation.
  Evidence (PMID 21900390; Homo sapiens): BRAFV600E has been shown to initiate thyroid follicular cell transformation. The BRAFV600E mutation disrupts the hydrophobic interaction, enabling the BRAF kinase to fold into a catalytically active formation, resulting in an almost 500-fold increase in kinase activity. Mutant BRAF can dimerize and activate MEK without Ras activation.
  Evidence (PMID 8413257; in vitro): Raf-1 phosphorylation of MEK activated it, as judged by its ability to stimulate the phosphorylation of myelin basic protein by glutathione S-transferase-ERK1.
  Evidence (PMID 8131746; Mus musculus): Activation of mek family kinases requires phosphorylation of two conserved ser/thr residueserine residues 218 and 222 of human mek1 are the primary sites for phosphorylation by c-raf.
39. BRAF down-regulates the activity of BRAF by phosphorylation at Ser467 (GQRIGSGsFGTVYKG), Ser465 (TVGQRIGsGSFGTVY), Ser614 (SHQFEQLsGSILWMA).
  Evidence (PMID 31929109; Homo sapiens): We previously identified that BRAFWT can autophosphorylate its P-loop (Ser-465/Ser-467) to inactivate itself in the absence of native substrate MEK
  Evidence (PMID 27345148; Homo sapiens, HEK-293T cell): The phosphorylation of S614 is mitogen inducible and the result of autophosphorylation. These data suggest that phosphorylation at this site is inhibitory, and part of the physiological shut-down mechanism of BRAF signalling.
40. BRAF up-regulates MEK1/2 (protein family) by phosphorylation.
  Evidence (PMID 8668348; Homo sapiens): We show that, consequently, b-raf interacts with mek-1 and mek-2 with a better affinity than does c-raf-1, thus strengthening the notion that b-raf is a stronger mek activator than c-raf-l.
41. WT1 (Wilms tumor protein) down-regulates Proliferation (phenotype) (indirect).
  Evidence (PMID 25601757; Homo sapiens, HL-60 cell): Cell proliferation was stimulated by the knockdown of either TET2 or WT1 gene in KG-1 cells, but not additively by the co-depletion of both genes. Collectively, these results suggest that TET2 and WT1 function in the same pathway to inhibit leukemia cell proliferation and colony formation.
42. WT1 increases the expression of DNMT3A by transcriptional regulation.
  Evidence (PMID 23042785; Homo sapiens): Here, we show that Wilms' tumour 1 (WT1), a developmental master regulator that can also act as a tumour suppressor or oncoprotein, transcriptionally regulates the de novo DNA methyltransferase 3A (DNMT3A) and that cellular WT1 levels can influence DNA methylation of gene promoters genome-wide. we demonstrate that depletion of WT1 by short-interfering RNAs leads to reduced DNMT3A in Wilms' tumour cells and human embryonal kidney-derived cell lines. Chromatin immunoprecipitation assays demonstrate WT1 recruitment to the DNMT3A promoter region and reporter assays confirm that WT1 directly transactivates DNMT3A expression.
43. CCNA1 (Cyclin-A1) up-regulates Proliferation (phenotype) (indirect).
  Evidence (PMID 15829981; Homo sapiens, ML-1 cell): SiRNA mediated silencing of cyclin A1 in highly cyclin A1 expressing ML1 leukemic cells significantly slowed S phase entry, decreased proliferation and inhibited colony formation.
44. CCNA1 represses the expression of WT1 by transcriptional regulation (indirect).
  Evidence (PMID 19082485; Homo sapiens): This study identified WT1 as a repressed target of cyclin A1 and suggests that the suppression of WT1 in cyclin A1-overexpressing leukemias might play a role in the growth and suppression of apoptosis in these leukemic cells.
45. SOS1 (Son of sevenless homolog 1) up-regulates KRAS as a guanine nucleotide exchange factor.
  Evidence (PMID 25624485; Homo sapiens; Ras proteins bind GDP/GTP and possess intrinsic GTPase activity.): Because the KRAS-GDP to KRAS-GTP transition catalyzed by the GEF, son of sevenless 1 (SOS1), represents the rate-limiting step for nucleotide exchange, disrupting the activating SOS1/KRAS protein interaction has also been the focus of drug development efforts
46. FBXW7 (F-box/WD repeat-containing protein 7) destabilizes MYC by ubiquitination; target modified by phosphorylation:Ser62.
  Evidence (PMID 15103331; Homo sapiens, HEK-293 cell): We now show that the F-box protein Fbw7 interacts with and thereby destabilizes c-Myc in a manner dependent on phosphorylation of MB1
47. FBXW7 down-regulates the quantity of MYC by ubiquitination; acting in SCF-FBW7.
  Evidence (PMID 20852628; Homo sapiens): We now show that the F-box protein Fbw7 interacts with and thereby destabilizes c-Myc in a manner dependent on phosphorylation of MB1. Whereas wild-type Fbw7 promoted c-Myc turnover in cells, an Fbw7 mutant lacking the F-box domain delayed it.
48. FBXW7 destabilizes GATA2 by ubiquitination at Thr176 (HLFGFPPtPPKEVSP).
  Evidence (PMID 25670854; Homo sapiens, HEK-293 cell): Here, we demonstrate that F-box/WD repeat-containing protein 7 (Fbw7/Fbxw7), a component of Skp1, Cullin 1, F-box-containing complex (SCF)-type E3 ligase, is an E3 ligase for GATA2. GATA2 contains a cell division control protein 4 (Cdc4) phosphodegron (CPD), a consensus motif for ubiquitylation by Fbw7, which includes Thr(176). Ectopic expression of Fbw7 destabilized GATA2 and promoted its proteasomal degradation.
49. DNMT3A (DNA (cytosine-5)-methyltransferase 3A) represses the expression of CDKN2A by transcriptional regulation (indirect).
  Evidence (PMID 26350239; Homo sapiens): Quantitative real-time PCR (qPCR) was used to investigate the effect of DNMT3A on p18INK4C expression, along with the other INK4 members, including p15INK4B, p16INK4A and p19INK4D. The results showed that the depletion of DNMT3A increased the transcriptional levels of the four members of the INK4 family
50. DNMT3A up-regulates Differentiation (phenotype) (indirect).
  Evidence (PMID 27639498; Homo sapiens): The DNA methyltransferase 3 genes (DNMT3A and DNMT3B) encode methyltransferases that catalyze the addition of a methyl group to the cytosine residue of CpG dinucleotide; therefore they play an essential role in DNA methylation and gene silencing regulatory processes. DNMT3A function is involved in hematopoietic stem cells (HSCs) renewal and myeloid differentiation.
51. DNMT3A represses the expression of HOXA9 by transcriptional regulation (indirect).
  Evidence (PMID 24280869; Homo sapiens): HOXA9 is significantly upregulated in both categories of DNMT3A modifications and this has been associated with poor prognosis in AML before (Figure 3d). In fact, almost the entire HOXA and HOXB cluster were significantly upregulated in AML samples with either epimutation or mutation in DNMT3A.
52. DNMT3A represses the expression of MEIS1 by transcriptional regulation (indirect).
  Evidence (PMID 28288143; Homo sapiens): Our results indicate that, in the absence of mixed lineage leukemia fusions, an alternative pathway for engaging an oncogenic MEIS1-dependent transcriptional program can be mediated by DNMT3A mutations.Under these circumstances, those AML patients carrying the alteration in the DNA methyltransferase would undergo a hypomethylation event at the MEIS1 promoter that would lead to the overexpression of this key oncogene in leukemia.
53. MEK1/2 (protein family: MAP2K2, MAP2K1) increases the expression of CEBPA by transcriptional regulation (indirect).
  Evidence (PMID 12270934; Mus musculus, 3T3-L1 cell): We further show that activation of mek1 significantly enhances the transactivation of the c/ebpalpha minimal promoter during the early phase of the differentiation process.
54. MEK1/2 (protein family) up-regulates the activity of ERK1/2 (protein family) by phosphorylation.
  Evidence (PMID 11730323; Mus musculus): Raf proteins have been shown to phosphorylate and activate MAPKKs (MAP kinase kinases) called MEKs (MAPK or ERK kinases) which in turn phosphorylate and activate MAPKs (MAP kinases) called ERKs
55. MEK1/2 (protein family) up-regulates ERK1/2 (protein family) by phosphorylation.
  Evidence (PMID 11971971; Homo sapiens): Mapk1 is phosphorylated by map2k1/mek1 and map2k2/mek2 on thr-185 and tyr-187 in response to external stimuli like insulin or ngf. Both phosphorylations are required for activity.
56. MEK1/2 (protein family) down-regulates MEK1/2 (protein family) (indirect).
  Evidence (PMID 18481201; Homo sapiens): Pd98059, a specific inhibitor of mek in addition, immunoblot and immunostaining analysis revealed that phosphorylation of erk was increased by treatment with sb203580;whereas pd98059 increased the phosphorylation of p38, which implies a seesaw-like balance between erk and p38 phosphorylation.
57. PIM (protein family: PIM1, PIM3, PIM2) up-regulates MDM2 by phosphorylation at Ser166 (SSRRRAIsETEENSD), Ser186 (RQRKRHKsDSISLSF).
  Evidence (PMID 18467333; Homo sapiens, lymphoma cell): Additionally, the pim kinases phosphorylate mdm2 in vitro and in cultured cells at ser166 and ser186, two previously identified targets of other signaling pathways, including akt.
58. PIM (protein family) down-regulates Apoptosis (phenotype) (indirect).
  Evidence (PMID 16146838; Homo sapiens, hematopoietic cell): The results of 2 microarray experiments demonstrated that the aberrant activation of STAT proteins by Flt3-ITDs resulted in the up-regulation of several STAT5-responsive genes, such as Pim-1, Pim-2, and members of the SOCS (suppressor of cytokine signaling) protein family. These results are particularly interesting because recent data point to an important role of Pim kinases in the antiapoptosis of hematopoietic cells.
59. PIK3CA (Phosphatidylinositol 4,5-bisphosphate 3-kinase catalytic subunit alpha isoform) up-regulates the activity of AKT (protein family) (indirect).
  Evidence (PMID 19573809; Homo sapiens, breast cancer cell): However, here we show through phosphoprotein profiling and functional genomic studies that many PIK3CA mutant cancer cell lines and human breast tumors exhibit only minimal AKT activation and a diminished reliance on AKT for anchorage-independent growth
60. PIK3CA up-regulates the activity of AKT (protein family) by phosphorylation.
  Evidence (PMID 12167717; Homo sapiens): PKB induction requires phosphorylation of two critical residues, threonine 308 in the activation loop and serine 473 near the carboxyl terminus. Membrane localization of PKB was found to be a primary determinant of serine 473 phosphorylation. PI3K activity was equally important for promoting phosphorylation of serine 473,
61. PIK3CA up-regulates the quantity of PIP3 (small molecule) by chemical modification.
  Evidence (PMID 24647478; Homo sapiens; AKT is a serine-threonine protein kinase that plays important roles in cell growth, proliferation and apoptosis. It is activated after binding to phosphatidylinositol phosphates (PIPs) with phosphate s at positions 3, 4 and 3,4,5 on the inositol ring): Stimulation of tyrosine kinase receptors initiates a signaling cascade that activates pi3k. Activated pi3k uses pip2 to generate pip3, which recruit akt to the plasma membrane through its pleckstrin homology (ph) domain, permitting its activation by pdks.
  Evidence (PMID 24367090; Homo sapiens; AKT is a serine-threonine protein kinase that plays important roles in cell growth, proliferation and apoptosis. It is activated after binding to phosphatidylinositol phosphates (PIPs) with phosphate s at positions 3, 4 and 3,4,5 on the inositol ring): Insulin activation of phosphoinositide 3-kinase (pi3k) signaling regulates glucose homeostasis through the production of phosphatidylinositol 3,4,5-trisphosphate (pip3). The dual-specificity phosphatase and tensin homolog deleted on chromosome 10 (pten) blocks pi3k signaling by dephosphorylating pip3, and is inhibited through its interaction with phosphatidylinositol 3,4,5-trisphosphate-dependent rac exchanger 2
62. PIP3 (small molecule) up-regulates the activity of AKT (protein family) by relocalization.
  Evidence (PMID 23633519; Homo sapiens, prostate gland cancer cell): Akt is a serine-threonine protein kinase that plays important roles in cell growth, proliferation and apoptosis. It is activated after binding to phosphatidylinositol phosphates pips) with phosphate groups at positions 3,4 and 3,4,5 on the inositol ring.
  Evidence (PMID 23119004; Homo sapiens): Binding of IGF to IGF-1R activates PI3K to generate PIP3 which in turn recruits and activates proteins that contain a pleckstrin homology ph) domain, including AKT and PDK1.
63. PIP3 (small molecule) up-regulates AKT (protein family) by relocalization.
  Evidence (PMID 8645147; Rattus norvegicus): Activated hyperphosphorylated Akt-1 bound to Ptd Ins(3,4,5)P3 -containing vesicles in a similar manner to the inactive dephosphorylated enzyme
64. PIP3 (small molecule) up-regulates the activity of PDPK1 by chemical activation.
  Evidence (PMID 9094314; in vitro): We tested the kinase in the presence of several inositol phospholipids and found that only low micromolar concentrations of the D enantiomers of either phosphatidylinositol 3,4,5-triphosphate (PtdIns(3,4,5)P3) or PtdIns(3,4)P2 were effective in potently activating the kinase, which has been named PtdIns(3,4,5)P3-dependent protein kinase-1 (PDK1)
  Evidence (PMID 19951971; Homo sapiens): PIP3 recruits PDK1 and AKT to the plasma membrane, where PDK1 phosphorylates AKT on Thr308 in the activation loop of the kinase domain.
65. PIP3 (small molecule) up-regulates the activity of PDPK1 by relocalization.
  Evidence (PMID 21798082; Homo sapiens): Pip3 acts in turn as a docking site for two kinases, phosphoinositide-dependent kinase 1 (PDK1) and AKT, and the subsequent phosphorylation of AKT at serine 308 by PDK1, leading to AKT activation.
  Evidence (PMID 9637919; Chlorocebus aethiops): In response to PDGF, binding of ptdlns (3,4,5)p3 and/or ptdlns(3,4)p2 to the PH domain of PDK-1 causes its translocation to the plasma membrane where it co-localises with PKB, significantly contributing to the scale of PKB activation.
66. PDPK1 (3-phosphoinositide-dependent protein kinase 1) up-regulates the activity of AKT (protein family) by phosphorylation at Thr308 (KDGATMKtFCGTPEY).
  Evidence (PMID 15718470; Homo sapiens): Akt/PKB activation requires the phosphorylation of Thr308 in the activation loop by the phosphoinositide-dependent kinase 1 (PDK1) and Ser473 within the carboxyl-terminal hydrophobic motif by an unknown kinase.
  Evidence (PMID 15743829; Homo sapiens): 3-phosphoinositide-dependent kinase 1 (PDK1) phosphorylates the activation loop of a number of protein serine/threonine kinases of the AGC kinase superfamily, including protein kinase B (PKB; also called Akt),
  Evidence (PMID 10226025; Rattus norvegicus, brain): Protein kinase B (PKB) is activated by phosphorylation of Thr308 and of Ser473. Thr308 is phosphorylated by the 3-phosphoinositide-dependent protein kinase-1 (PDK1) but the identity of the kinase that phosphorylates Ser473 (provisionally termed PDK2) is unknown.
  Evidence (PMID 9512493; Homo sapiens, muscle, skeletal muscle, myotube): The activation of PKBbeta and PKBamma by PDK11 was accompanied by the phosphorylation of the residues equivalent to Thr308 in PKBalpha, namely Thr309 (PKBbeta) and Thr305 (PKBgamma)
  Evidence (PMID 12808134; Mus musculus): Akt1 and akt2 are phosphorylated and activated by the protein kinase pdk1 at thr-308 or thr-309, respectively, in the activation t-loop, and further activation occurs through phosphorylation at ser-473 or ser-474, respectively. In this paper, we demonstrate that this is indeed the case, and report the purification and initial characterization of a 3 phosphoinositide-dependent protein kinase, pdk1, which activates pkb by phosphorylating it at thr308. Akt is directly phosphorylated and activated by pdk1. Akt/pkb activation requires the phosphorylation of thr308 in the activation loop by the phosphoinositide-dependent kinase 1 (pdk1).
67. PDPK1 up-regulates AKT (protein family) by phosphorylation.
  Evidence (PMID 21798082; Homo sapiens): Positive feedback involves mtorc2, which phosphorylates akt at serine 473, a phosphorylation required for maximum activation of akt in addition to phosphorylation at threonine 308 by pdk1.
68. PDPK1 up-regulates MEK1/2 (protein family) by phosphorylation.
  Evidence (PMID 15175348; Homo sapiens): The identified pdk1 phosphorylation sites in mek1 and mek2 are ser222 and ser226, respectively, and are known to be essential for full activation.
69. PDPK1 up-regulates the activity of MEK1/2 (protein family) by phosphorylation.
  Evidence (PMID 15175348; Homo sapiens, HEK-293 cell): In vitro kinase assay revealed that the direct targets of pdk1 in the mapk pathway were the upstream mapk kinases mek1 and mek2. The identified pdk1 phosphorylation sites in mek1 and mek2 are ser222 and ser226, respectively, and are known to be essential for full activation
70. PDPK1 destabilizes PDPK1 by phosphorylation at Ser241 (SKQARANsFVGTAQY).
  Evidence (PMID 12177059; in vitro): PDK1 kinase activity is negatively regulated by binding to 14-3-3 through the PDK1 autophosphorylation site Ser-241. PDK1 binds to 14-3-3 in vivo and in vitro through the residues surrounding the autophosphorylation site Ser-241 and that the association is achieved only when Ser-241 has been phosphorylated
71. PDPK1 up-regulates the activity of PDPK1 by phosphorylation at Ser241 (SKQARANsFVGTAQY).
  Evidence (PMID 11481331; Homo sapiens): In terms of the modulation of PDK1 activity by reversible phosphorylation, five pS sites have been identified on PDK1 in vivo, but only one of these sites, Ser-241 in the activation loop of PDK1, is essential for activity. It seems likely that PDK1 autophosphorylates itself on this residue.
  Evidence (PMID 10455013; Homo sapiens): Pdk1 is itself phosphorylated in vivo and whether phosphorylation plays a role in regulating its activity/ phosphorylation of ser-241 is essential for the activity of 3-phosphoinositide-dependent protein kinase-1
72. PDPK1 acts, with unknown effect, on PDPK1 by phosphorylation at Ser410 (GLPQRSGsNIEQYIH), Ser25 (VVLCSCPsPSMVRTQ), Ser396 (SSSSSSHsLSASDTG), Ser393 (MQVSSSSsSHSLSAS).
  Evidence (PMID 10455013; Homo sapiens): 3-phosphoinositide-dependent protein kinase-1 (pdk1) expressed in unstimulated 293 cells was phosphorylated at ser-25, ser-241, ser-393, ser-396 and ser-410 and the level of phosphorylation of each site was unaffected by stimulation with insulin-like growth factor-1. Mutation of ser-241 to ala abolished pdk1 activity, whereas mutation of the other phosphorylation sites individually to ala did not affect pdk1 activity

Genes: AFF1, AFF4, AKT1, AKT2, AKT3, ASXL1, BCL2, BRAF, CBFB, CBL, CCNA1, CCNT1, CDK9, CDKN2A, CEBPA, CHUK, DNMT3A, FBXW7, FLT3, FLT3LG, GATA2, GRB2, HOXA9, ID1, IDH1, IDH2, IKBKB, IKBKG, JAK2, KIT, KITLG, KMT2A, KRAS, MAP2K1, MAP2K2, MAPK1, MAPK3, MDM2, MECOM, MEIS1, MEN1, MLLT1, MYC, NFKB1, NPM1, PDPK1, PIK3CA, PIM1, PIM2, PIM3, PTPN11, PTPRC, RELA, RUNX1, RXRA, SOS1, SP1, SPI1, STAT5A, TET2, TP53, WT1